Mechanism of the ANKFN1 gene in HCC
ANKFN1 plays both protumorigenic and metastatic roles in hepatocellular carcinoma. Yanyan Wang, et al. Oncogene. 2022;41(29):3680-3693. PMC9287179, F8

ANKFN1 expression promoted proliferation and metastasis and inhibited apoptosis in HCC in vitro and in vivo by activating the MEK/ERK/c-Myc/cyclin D1/Cdk4/Cdk6 signaling pathway. ANKFN1 can regulate HCC migration and invasion directly or indirectly via the RhoA/ROCK/JNK pathway.

Text mining of the figure suggests these Homo sapiens genes: RHOA, PCNA, CCND1, CDK6, CDK4, GRB2
